MNXR153892: 2 methylpropanoic acid transport H symport

Reaction: PMF (MNXM01) [side 1] + 2 methylpropanoic acid (MNXM1091720) [side 1] = PMF (MNXM01) [side 2] + 2 methylpropanoic acid (MNXM1091720) [side 2]
Mass and charge balanced. Transport between compartments.
Compounds:
- PMF (MNXM01; mnx:PMF), H, charge 1, SMILES [H+]
- 2 methylpropanoic acid (MNXM1091720; biggM:2mpa)

The same reaction in each source database:
- BiGG 2MPAt6 (2 methylpropanoic acid transport H symport): H+ [extracellular] + 2 methylpropanoic acid [extracellular] = H+ [cytosol] + 2 methylpropanoic acid [cytosol]
